3alpha-hydroxybile acid CoA 3-dehydrogenase
Rhea reaction RHEA:52588

Enzyme classification: EC 1.1.1.395, 3alpha-hydroxybile acid CoA 3-dehydrogenase
Equation: choloyl-CoA + NAD(+) = 7alpha,12alpha-dihydroxy-3-oxochol-24-oyl-CoA + NADH + H(+)
Left side:
- choloyl-CoA [choloyl-CoA(4−)]: CHEBI:57373; formula C45H70N7O20P3S, charge -4; SMILES C[C@H](CCC(=O)SCCNC(=O)CCNC(=O)[C@H](O)C(C)(C)COP(=O)([O-])OP(=O)([O-])OC[C@H]1O[C@@H](n2cnc3c(N)ncnc32)[C@H](O)[C@@H]1OP(=O)([O-])[O-])[C@H]1CC[C@H]2[C@@H]3[C@H](O)C[C@@H]4C[C@H](O)CC[C@]4(C)[C@H]3C[C@H](O)[C@]12C
- NAD(+) [NAD(1−)]: CHEBI:57540; formula C21H26N7O14P2, charge -1; SMILES NC(=O)c1ccc[n+]([C@@H]2O[C@H](COP(=O)([O-])OP(=O)([O-])OC[C@H]3O[C@@H](n4cnc5c(N)ncnc54)[C@H](O)[C@@H]3O)[C@@H](O)[C@H]2O)c1
Right side:
- 7alpha,12alpha-dihydroxy-3-oxochol-24-oyl-CoA [3-oxocholoyl-CoA(4−)]: CHEBI:136700; formula C45H68N7O20P3S, charge -4; SMILES C[C@H](CCC(=O)SCCNC(=O)CCNC(=O)[C@H](O)C(C)(C)COP(=O)([O-])OP(=O)([O-])OC[C@H]1O[C@@H](n2cnc3c(N)ncnc32)[C@H](O)[C@@H]1OP(=O)([O-])[O-])[C@H]1CC[C@H]2[C@@H]3[C@H](O)C[C@@H]4CC(=O)CC[C@]4(C)[C@H]3C[C@H](O)[C@]12C
- NADH [NADH(2−)]: CHEBI:57945; formula C21H27N7O14P2, charge -2; SMILES NC(=O)C1=CN([C@@H]2O[C@H](COP(=O)([O-])OP(=O)([O-])OC[C@H]3O[C@@H](n4cnc5c(N)ncnc54)[C@H](O)[C@@H]3O)[C@@H](O)[C@H]2O)C=CC1
- H(+) [hydron]: CHEBI:15378; formula H, charge 1; SMILES [H+]
Reaction SMILES (left to right): [H][C@@]12C[C@H](O)CC[C@]1(C)[C@@]1([H])C[C@H](O)[C@@]3(C)[C@@]([H])(CC[C@]3([H])[C@]([H])(C)CCC(=O)SCCNC(=O)CCNC(=O)[C@H](O)C(C)(C)COP(=O)([O-])OP(=O)([O-])OC[C@H]3O[C@@H](N4C=NC5=C4N=CN=C5N)[C@H](O)[C@@H]3OP(=O)([O-])[O-])[C@]1([H])[C@H](O)C2.NC(=O)C1=CC=C[N+]([C@@H]2O[C@H](COP(=O)([O-])OP(=O)([O-])OC[C@H]3O[C@@H](N4C=NC5=C4N=CN=C5N)[C@H](O)[C@@H]3O)[C@@H](O)[C@H]2O)=C1>>[H][C@@]12CC(=O)CC[C@]1(C)[C@@]1([H])C[C@H](O)[C@@]3(C)[C@@]([H])(CC[C@]3([H])[C@]([H])(C)CCC(=O)SCCNC(=O)CCNC(=O)[C@H](O)C(C)(C)COP(=O)([O-])OP(=O)([O-])OC[C@H]3O[C@@H](N4C=NC5=C4N=CN=C5N)[C@H](O)[C@@H]3OP(=O)([O-])[O-])[C@]1([H])[C@H](O)C2.NC(=O)C1=CN([C@@H]2O[C@H](COP(=O)([O-])OP(=O)([O-])OC[C@H]3O[C@@H](N4C=NC5=C4N=CN=C5N)[C@H](O)[C@@H]3O)[C@@H](O)[C@H]2O)C=CC1.[H+]
Status: approved, chemically balanced.
Gene Ontology function: GO:0033792 3alpha-hydroxy bile acid-CoA-ester 3-dehydrogenase activity
Cross-references: MetaCyc BAIAEUBSP-RXN
Specific form of: a 3alpha-hydroxy bile acid CoA + NAD(+) = a 3-oxo bile acid CoA + NADH + H(+) (RHEA:55380)

Enzymes curated in Swiss-Prot (2 proteins, 1 organisms):
- Clostridium scindens (strain JCM 10418 / VPI 12708): baiA1, 3alpha-hydroxy bile acid-CoA-ester 3-dehydrogenase 1/3 (P07914; experimental; PMID:23836456); baiA2, 3alpha-hydroxy bile acid-CoA-ester 3-dehydrogenase 2 (P19337; experimental; PMID:23836456)

Literature: PMID:23836456, PMID:32555455
